MNXR199212: reaction in the MetaNetX namespace

Reaction: UDP (MNXM1102130) + IV4GalNAcb-SPG ganglioside (MNXM681531) = UDP-N-acetyl-D-galactosamine (MNXM730213) + Sialyl-3-paragloboside (MNXM734673)
Not balanced or not checked.
Compounds:
- UDP (MNXM1102130; keggG:G10619)
- IV4GalNAcb-SPG ganglioside (MNXM681531; keggG:G00883)
- UDP-N-acetyl-D-galactosamine (MNXM730213; keggG:G10611)
- Sialyl-3-paragloboside (MNXM734673; keggG:G00062)
EC numbers: 2.4.1.-

The same reaction in each source database:
- KEGG R13169: Sialyl-3-paragloboside + UDP-N-acetyl-D-galactosamine <=> IV4GalNAcb-SPG ganglioside + UDP
